UDP-α-D-glucuronate biosynthesis (from UDP-glucose)

Organism: Escherichia coli K-12 MG1655
Source: EcoCyc 27.1

Reactions in order:
1. UDP-α-D-glucose + H2O + 2 NAD+ => 3 H+ + 2 NADH + UDP-α-D-glucuronate (EC 1.1.1.22; UGD-RXN)
   enzyme: UDP-glucose 6-dehydrogenase, encoded by ugd (b2028); activated by NADH; Km NAD+ 50 µM, NAD+ 620 µM, UDP-α-D-glucose 1000 µM; evidence: experimental, PMID 4568129, 12851388. Note: Four different nucleotide sugars are required for the production of the E. coli colanic acid repeat unit (the E-unit). UDP-glucose 6-dehydrogenase catalyzes the synthesis of one of them, UDP-glucuronate. [PMID 8759852]

Genes (1): ugd

Identifier: PWY-7346
Synonyms: UDP-α-D-glucuronate biosynthesis; UDP-glucuronic acid biosynthesis (from UDP-glucose); UDP-GlcA biosynthesis
Pathway class: UDP-sugar Biosynthesis
Part of: colanic acid building blocks biosynthesis
Linked pathways: UDP-α-D-glucose -> UDP-α-D-glucose biosynthesis

Summary:
General Background

UDP-α-D-glucuronate is a common compound found in all kingdoms of life. In some Gram-negative bacteria it is a precursor for synthesis of the O-antigen, a component of the outer membrane lipopolysaccharides (see superpathway of UDP-glucose-derived O-antigen building blocks biosynthesis), or of cell wall components such as colanic acid (see colanic acid building blocks biosynthesis). In some Gram-positive bacteria it is involved in the synthesis of the capsular polysaccharide [PMID 7929009].

In plants a large amount of the cell-wall biomass is derived from UDP-α-D-glucuronate through the complex interconversion of nucleotide sugars (for review see [PMID 15134748]). UDP-α-D-glucuronate is converted to a number of other sugars including UDP-α-D-galacturonate, UDP-α-D-xylose and UDP-β-L-arabinopyranose (see UDP-sugars interconversion), which form diverse plant cell wall hemicellulose.

In animals UDP-α-D-glucuronate is an intermediate in the synthesis of L-ascorbate by certain organsisms (see L-ascorbate biosynthesis IV (animals, D-glucuronate pathway) and L-ascorbate biosynthesis V (euglena, D-galacturonate pathway)). The other anomeric form, β-D-glucuronate, is found in glycosaminoglycan side chains of proteoglycan core proteins and polymers, such as hyaluronan and chondroitin sulfate. It is also the substrate for liver glucuronosyltransferases that glucuronidate xenobiotics and some endogenous compounds in an important pathway for the metabolism of toxins and drugs. The resulting glucuronides are rapidly excreted through the biliary tract or kidneys (in [PMID 9737970]).

About This Pathway

The most common route for formation of UDP-α-D-glucuronate is by the hydroxylation of UDP-α-D-glucose, catalyzed by EC 1.1.1.22.
